Pathway figure: Hypothetical model elucidating the regulation of phosphorylated FAK expression through an integrin A5 and B1-mediated MEK-ERK1/2-dependent pathway after ESWT
Paper: Optimal Intensity Shock Wave Promotes the Adhesion and Migration of Rat Osteoblasts via Integrin β1-mediated Expression of Phosphorylated Focal Adhesion Kinase. Jian-kun Xu, et al. J Biol Chem. 2012 Jul 27;287(31):26200-26212. PMC3406705, F8
Automatic matches of the figure's words to Homo sapiens gene names (unchecked): CTNNB1, ITGA5, ITGB1

Caption: Hypothetical model elucidating the regulation of phosphorylated FAK expression through an integrin α5 and β1-mediated MEK-ERK1/2-dependent pathway after ESWT. ESW directly stimulates integrin α5 and β1 mRNA expression inside the cell nucleus, and then the integrin protein expression is increased. Integrins induce MEK1/2 to phosphorylate ERK1/2, and then the activated ERK1/2 phosphorylates FAK and enhances its binding to the corresponding sites located in the adhesion sites, finally resulting in the enhancement of adhesion and migration. The Wnt/β-catenin signal pathway may also be involved in ESW-induced integrin-FAK signaling. The conformational activation of existing integrin α5/β1 complexes at the osteoblast surfaces may also be an additional potential mechanism that requires our further study.
